Target: TMEM79
Organism: Homo sapiens
Identifier: Q9BSE2
Protein name: Transmembrane protein 79

Regulation collected from pathway and interaction resources:
Binding partners, no direction known: CLEC7A [HuRI, IntAct; PMID 25416956, 31515488]; RNF8 [HuRI, IntAct; PMID 25416956, 31515488, 32296183]; RPRM [HuRI, IntAct; PMID 25416956, 32296183]; SEC22A [HuRI, IntAct; PMID 25416956, 31515488, 32296183]; SFTPC [HINT, HuRI, IntAct; PMID 25910212, 26871637, 25416956, 31515488, 32296183]; TEX264 [HuRI, IntAct; PMID 25416956, 31515488, 32296183]; TMEM79 [HuRI, IntAct; PMID 21516116, 25416956, 32296183]; TNMD [HuRI, IntAct; PMID 25416956, 31515488]

Intercellular roles and location: intracellular, transmembrane